Text mining of the figure suggests these Homo sapiens genes: ATF6, EIF2A, XBP1, ATF4

Caption: Summary of unfolded protein response. Canonical pathway of ER stress response. ATF-6, IRE1 and PERK act as sensor proteins of ER stress.
Paper: Critical review: involvement of endoplasmic reticulum stress in the aetiology of Alzheimer's disease. Shoko Hashimoto, et al. Open Biol. 2018 Apr;8(4):180024. PMC5936719, F1
Pathway figure: Summary of unfolded protein response
